Ndfip1: innate immunity interactions
Curated in InnateDB. Organism: Mus musculus.

Itch interacts with Ndfip1 (physical association). anti tag coimmunoprecipitation, kidney cell line, PMID 18819914; affinity chromatography technology, PMID 17137798
Ndfip1 interacts with Nedd4 (physical association). anti tag coimmunoprecipitation, kidney cell line, PMID 18819914; affinity chromatography technology, PMID 22417925; affinity technology, PMID 11042109; far western blotting, PMID 11042109
Ndfip1 interacts with Nedd4l (physical association). anti tag coimmunoprecipitation, kidney cell line, PMID 18819914; affinity chromatography technology, PMID 24275527